LDLRAP1 (low density lipoprotein receptor adaptor protein 1)
Homo sapiens, PhosphoSitePlus regulatory sites

UniProt: Q5SW96

Modified sites with a known effect (2):
- S14 phosphorylation: AGRALIRsPSLAKQS | process: cell cycle regulation | PMID 21778424
- S186 phosphorylation: KEKRDKAsQEGGDVL | domain PID_2 | process: cell cycle regulation | PMID 21778424
